marneral biosynthesis

Organisms with evidence: Arabidopsis thaliana
Source: PlantCyc 17.0

Reaction steps:
1. (3S)-2,3-epoxy-2,3-dihydrosqualene => marneral (EC 5.4.99.53; RXN-9664)
   enzyme: marneral synthase [Arabidopsis thaliana], encoded by MRN1 (AT5G42600); evidence: PMID 16425307. Note: Marneral synthase is one of a family of 13 putative oxidosqualene cyclases (OSCs) in Arabidopsis thaliana. MRN1, expressed in yeast, generates marneral through an atypical reaction mechanism. Oxidosqualene is first transformed into a bicyclic intermediate. Then, following a 1,2 shift to a C5 cation, cleavage of Ring A by a Grob fragmentation leads to the production of marneral. When expressed in yeast, MRN1 also produces the minor products achilleol A and camelliol C. Iridal compounds that are hypothesized to arise from a marneral-like precursor are produced in members of the family Iridaceae. But sequence comparisons with monocot OSCs indicate that MRN1 probably evolved independently. It appears more closely related to the pentacyclic terpene synthases found in eudicots even though it produces a monocyclic terpene end product. Alignments between MRN1 and OSCs from other species suggest that the substitution of a glycine residue for a conserved cysteine, and the loss of two conserved residues between amino acids 730 and 731 may help to explain the behavior of MRN1.
2. marneral + dioxygen + a reduced [NADPH-hemoprotein reductase] => 23-hydroxymarneral + an oxidized [NADPH-hemoprotein reductase] + H2O (EC 1.14.14; RXN-19693)
   no enzyme is linked to this step in the database

Genes (1): MRN1

Identifier: PWY-6005
Pathway class: Triterpenoid Biosynthesis
Linked pathways: (3S)-2,3-epoxy-2,3-dihydrosqualene -> epoxysqualene biosynthesis
Expected taxonomic range: Embryophyta
References: PMID 16425307, 15208422

Summary:
Triterpene compounds are plant secondary metabolites that are often involved in plant defense and may also have beneficial effects when ingested by humans. They arise from numerous different cyclizations of 2,3-oxidosqualene catalyzed by various oxidosqualene cyclases (OSCs) [PMID 16581287, 17446857, 10536024]. Attempts to determine the functional specificity of members of the OSC family of enzymes in Arabidopsis led to the discovery that MRN1 produces marneral when expressed in yeast [PMID 15208422]. This compound has not yet been isolated from Arabidopsis or any other plants. But, members of the Iridaceae produce iridals, and it is believed that they arise through the formation of a marneral or marneral-like intermediate. The identification of marneral in Arabidopsis should help to confirm the presence of this biosynthetic pathway and further characterization of MRN1 should clarify its biological importance.
